Reaction: diphosphate (MNXM11) + AMP (MNXM728294) + L-glutamyl-tRNAGln (MNXM731041) = ATP (MNXM3) + a tRNAGln (MNXM71) + L-glutamate (MNXM741173)
Not balanced or not checked.
Compounds:
- diphosphate (MNXM11; chebi:33019), HO7P2, charge -3, SMILES [H]OP(=O)([O-])OP(=O)([O-])[O-]
- AMP (MNXM728294; chebi:456215), C10H12N5O7P, charge -2, SMILES NC1=NC=NC2=C1N=CN2[C@@H]1O[C@H](COP(=O)([O-])[O-])[C@@H](O)[C@H]1O
- L-glutamyl-tRNAGln (MNXM731041; seedM:cpd27376), C33H41N12O24P3*, charge -3, SMILES [*]OP(=O)([O-])OC[C@H]1O[C@@H](N2C=CC(N)=NC2=O)[C@H](O)[C@@H]1OP(=O)([O-])OC[C@H]1O[C@@H](N2C=CC(N)=NC2=O)[C@H](O)[C@@H]1OP(=O)([O-])OC[C@H]1O[C@@H](N2C=NC3=C(N)N=CN=C32)[C@H](OC(=O)[C@@H]([NH3+])CCC(=O)[O-])[C@@H]1O
- ATP (MNXM3; chebi:30616), C10H12N5O13P3, charge -4, SMILES NC1=NC=NC2=C1N=CN2[C@@H]1O[C@H](COP(=O)([O-])OP(=O)([O-])OP(=O)([O-])[O-])[C@@H](O)[C@H]1O
- a tRNAGln (MNXM71; metacycM:GLN-tRNAs), C28H34N11O21P3*, charge -3, SMILES [*]OP(=O)([O-])OC[C@H]1O[C@@H](N2C=CC(N)=NC2=O)[C@H](O)[C@@H]1OP(=O)([O-])OC[C@H]1O[C@@H](N2C=CC(N)=NC2=O)[C@H](O)[C@@H]1OP(=O)([O-])OC[C@H]1O[C@@H](N2C=NC3=C(N)N=CN=C32)[C@H](O)[C@@H]1O
- L-glutamate (MNXM741173; chebi:29985), C5H8NO4, charge -1, SMILES [NH3+][C@@H](CCC(=O)[O-])C(=O)[O-]

The same reaction in each source database:
- ModelSEED: ATP + L-Glutamate + GLN-tRNAs = PPi + AMP + H+ + L-glutamyl-tRNAGln

Names: RXN-9386.c

Source identifiers: ModelSEED rxn25533
MetaNetX MNXR177469
